RABAC1 (Rab acceptor 1 (prenylated))
Signalling relations curated in SPIKE. Organism: Homo sapiens.

- Interacts with: TUBB2A (IP) [PMID 16169070]; PLEKHF2 (IP) [PMID 16189514]; RAB6A (IP) [PMID 16189514]; KPNA5 (IP) [PMID 16713569]; NIF3L1 (IP) [PMID 16189514, 16713569]; RHOA (IP) [PMID 16189514]; COQ8A (IP) [PMID 16189514]; VAMP2 (IP) [PMID 16189514]; RAB5A (IP) [PMID 11785952, 16189514]; RASD2 (Y2H) [PMID 19060904]; DUSP12 (IP) [PMID 16189514]; RRAS2 (IP) [PMID 16189514]; VIM (IP) [PMID 16169070]; RABAC1 (Y2H) [PMID 16169070]; RABAC1 (Y2H) [PMID 16169070]; MIEF2 (IP) [PMID 16713569]; KPNA6 (IP) [PMID 16713569]; NUDT18 (Y2H) [PMID 16189514, 17145710]; RAP1A (IP) [PMID 16189514]; NTAQ1 (Y2H) [PMID 16189514, 17145710]; SPG21 (IP) [PMID 16189514]; CSTF2 (IP) [PMID 16713569]; RAB33A (IP) [PMID 16189514]; SNX15 (IP) [PMID 16189514]; RAB3A (IP) [PMID 16189514]
- Interacts with: FXR2 (IP) [PMID 16189514, 16713569]; LNX1 (IP) [PMID 16189514, 16713569]; GDI1 (IP) [PMID 16713569]; RAB7A (IP) [PMID 16189514]; RAB4A (IP) [PMID 16189514]; VTA1 (Y2H) [PMID 16189514, 17145710]; PDLIM7 [PMID 16917502]; RAB22A (IP) [PMID 16189514]; TUBB4B (Y2H) [PMID 16169070]; RAB1A (IP) [PMID 16189514]; FHIP1B (Y2H) [PMID 16189514, 17145710]